Organism: Saccharomyces cerevisiae (strain AWRI1631) (Baker's yeast)

Member: Cytoplasmic tRNA 2-thiolation protein 2, gene NCS2, UniProt B5VQS7
  Location: Cytoplasm
  Function: Plays a central role in 2-thiolation of mcm(5)S(2)U at tRNA wobble positions of tRNA(Lys), tRNA(Glu) and tRNA(Gln). May act by forming a heterodimer with NCS6 that ligates sulfur from thiocarboxylated URM1 onto the uridine of tRNAs at wobble position. Prior mcm(5) tRNA modification by the elongator complex is required for 2-thiolation. May also be involved in protein urmylation.
  Evidence for the pathway: by sequence model
Member: Adenylyltransferase and sulfurtransferase UBA4, gene UBA4, UniProt B5VK45, EC 2.7.7.-, 2.8.1.-
  Cofactors: Zn(2+)
  Location: Cytoplasm, cytosol
  Function: Plays a central role in 2-thiolation of mcm(5)S(2)U at tRNA wobble positions of cytosolic tRNA(Lys), tRNA(Glu) and tRNA(Gln). Acts by mediating the C-terminal thiocarboxylation of sulfur carrier URM1. Its N-terminus first activates URM1 as acyl-adenylate (-COAMP), then the persulfide sulfur on the catalytic cysteine is transferred to URM1 to form thiocarboxylation (-COSH) of its C-terminus. The reaction probably involves hydrogen sulfide that is generated from the persulfide intermediate and that acts as a nucleophile towards URM1. Subsequently, a transient disulfide bond is formed. Does not use thiosulfate as sulfur donor; NFS1 probably acting as a sulfur donor for thiocarboxylation reactions. Prior mcm(5) tRNA modification by the elongator complex is required for 2-thiolation. May also be involved in protein urmylation.
  Evidence for the pathway: by sequence model

Pathway: 5-methoxycarbonylmethyl-2-thiouridine-tRNA biosynthesis (trna modification) in Saccharomyces cerevisiae (strain AWRI1631) (Baker's yeast).
